Model of the GA Signal Transduction Pathway in Rice, Arabidopsis, and Wheat.Arrows indicate the GA signal transduction pathway from GA reception (GA) to various actions of GA, such as shoot elongation, Alpha-amylase induction, and so on
slender Rice, a Constitutive Gibberellin Response Mutant, Is Caused by a Null Mutation of the SLR1 Gene, an Ortholog of the Height-Regulating Gene GAI/RGA/RHT/D8. Akira Ikeda, et al. Plant Cell. 2001 May;13(5):999-1010. PMC135552, F9

Model of the GA Signal Transduction Pathway in Rice, Arabidopsis, and Wheat.Arrows indicate the GA signal transduction pathway from GA reception (GA) to various actions of GA, such as shoot elongation, α-amylase induction, and so on. SLR1 in rice, GAI and RGA in Arabidopsis, and RHT-A1, -B1, and -D1 proteins in wheat negatively regulate the GA signaling pathway.
